Pathway figure: Inhibitors of Chemoresistance Pathways in Combination with Ara-C to Overcome Multidrug Resistance in AML. A Mini Review
Paper: Inhibitors of Chemoresistance Pathways in Combination with Ara-C to Overcome Multidrug Resistance in AML. A Mini Review. Guadalupe Rosario Fajardo-Orduña, et al. Int J Mol Sci. 2021 May;22(9):4955. PMC8124548, F3
Possible Homo sapiens genes, matched automatically to the figure's text: MEI1, MTOR, BAX, BAD

Caption: Chemoresistance pathways and chemosensitization in Ara-C chemoresistant cells. (a) Ara-C chemoresistance pathways. Leukemic cells develop different MOCs that determine the acquisition of resistance to Ara-C: the overexpression (red and bold) of oncogenes such as RAS, NFkB, MAPK and c-Myc, as well as key modulators of cell function such as AkT and mTOR lead to the activation of oncogenic pathways (CREB overexpression), antiapoptotic factors (Bcl2, Mcl1, Bcl-xL), changes in metabolism (blocking of NSP by dCK depletion and transition to DNSP via the RNP enzyme), and dysregulation of the cell cycle (via overexpression of CDKs and cyclines). This set of MOCs, in addition to the aberrant expression of ABC transporters, is responsible for the cell efflux of chemotherapy drugs and is the cause of chemoresistance and relapse. (b) Proposal to induce cytotoxicity in Ara-C chemoresistant AML cells. In the presence of standard doses of Ara-C, the addition of (i) MnKI-8e, (ii) emodin, (iii) metformin or (iv) niclosamide (blue boxes) produces either chemosensitization, a synergistic antitumor effect, apoptosis, blocking mutated pathways (mTOR and CREB), or negative regulation of oncogenes (NFkB, AkT, c-Myc) and key regulators of cell function (MAPK) compared to Ara-C alone, or in combination; (v) heteronemin or (vi) PD0332991 (blue boxes) sensitizes resistant AML cells to reduced or subtoxic concentrations of Ara-C. Standard therapeutic concentrations of Ara-C in the presence of (vi) hydroxyurea and azidothymidine (HU + AZT) (blue boxes) are antileukemic due to the blockade of the RNP enzyme, a key enzyme in the DNSP pathway. Nonmalignant cells are resistant to damage because they have a functional NSP pathway. The use of sorafenib or MK571 efficiently blocks the efflux of Ara-C and Ara-CTP by inhibiting ABC transporters. Some MOCs prevail (metabolic switches), but the therapeutic effect of Ara-C is not compromised.
